Reaction: H+ + NADPH + Hexanal <-> NADP+ + 1-Hexanol (SABIO-RK)

Candida intermedia: aldehyde reductase (EC 1.1.1.21). Source: Multiple forms of xylose reductase in Candida intermedia: comparison of their functional properties using quantitative structure-activity relationships, steady-state kinetic analysis, and pH studies (PMID 14690376).
  - Hexanal + NADPH + H+ => NADP+ + 1-Hexanol; kcat/Km(Hexanal) 9470 M^-1 s^-1, concentration(NADPH) 0.00022 M
Cryptococcus flavus: aldehyde reductase (EC 1.1.1.21).
  - NADPH + H+ + Hexanal => 1-Hexanol + NADP+; rate law Michaelis-Menten; recombinant; pH 7, 25 °C; kcat 14 s^-1, Km(Hexanal) 0.00072 M, kcat/Km(Hexanal) 1.9e+04 M^-1 s^-1, concentration(NADPH) 0.00022 M
Escherichia coli: alcohol dehydrogenase (NADP+) (EC 1.1.1.2), yqhD (Q46856). Source: Crystal structure of E.coli alcohol dehydrogenase YqhD: evidence of a covalently modified NADP coenzyme (PMID 15327949).
  - NADP+ + 1-Hexanol => Hexanal + H+ + NADPH; recombinant; pH 7.7, 22 °C; concentration(NADP+) 0.0005 M, kcat/Km(1-Hexanol) 0.2167 M^-1 s^-1, concentration(unknown compound) 6e-07 M, kcat 0.003333 ± 0.0001667 s^-1, concentration(1-Hexanol) 0 to 0.1 M, Km(1-Hexanol) 0.015 ± 0.0018 M
  - 1-Hexanol + NADP+ => H+ + Hexanal + NADPH; recombinant; pH 7.7, 22 °C; concentration(1-Hexanol) 0.05 M, kcat 0.05 ± 0.05333 s^-1, concentration(NADP+) 0 to 2e-05 M, Km(NADP+) 5.5e-05 ± 7e-05 M, concentration(unknown compound) 1e-06 M
Saccharomyces cerevisiae: alcohol dehydrogenase (NADP+) (EC 1.1.1.2). Source: Purification and characterization of a novel NADP-dependent branched-chain alcohol dehydrogenase from Saccharomyces cerevisiae (PMID 9327572).
  - H+ + NADPH + Hexanal => NADP+ + 1-Hexanol; rate law Substrate inhibition; pH 6.7, 30 °C; kcat 71.1 s^-1, Km(Hexanal) 0.00018 M, kcat/Km(Hexanal) 4e+05 M^-1 s^-1, concentration(NADPH) 0.00015 M, Ki(Hexanal) 0.00079 M
  - NADP+ + 1-Hexanol => H+ + NADPH + Hexanal; rate law Michaelis-Menten; pH 10, 30 °C; kcat/Km(1-Hexanol) 2100 M^-1 s^-1, concentration(1-Hexanol) 0 to 0.01 M, Km(1-Hexanol) 0.00122 M, concentration(NADP+) 0.001 M, kcat 2.55 s^-1